# Three prime repair exonuclease 2 (gene TREX2, UniProt Q9BQ50, HMDBP08828); also called 3'-5' exonuclease TREX2

Organism: Homo sapiens
EC: 3.1.11.2
Location: Nucleus (Probable)
General function: Involved in exonuclease activity
Specific function: Exonuclease with a preference for double stranded DNA with mismatched 3' termini. May play a role in DNA repair
Domains: Exonuc_X-T (PF00929)

## Associated metabolites
Magnesium

## Gene Ontology
Component: intracellular; cell part
Function: hydrolase activity, acting on ester bonds; binding; catalytic activity; exonuclease activity; nuclease activity; hydrolase activity; nucleic acid binding

## References
PMID 10391904, PMID 11278605, PMID 11279105, PMID 15661738